bisphenol AF (part 3 of 3)
Homo sapiens, Comparative Toxicogenomics Database, MeSH C583074

- bisphenol AF results in increased cell population proliferation, in Hep G2 Cells (PMID 37094511)
- Chalcones inhibits the reaction [bisphenol AF results in increased cell population proliferation], in Breast, Cell Line, Tumor (PMID 26435001)
- CXCL12 mutant form inhibits the reaction [bisphenol AF results in increased cell population proliferation], in Breast, Cell Line, Tumor (PMID 26435001)
- ESR1 mutant form inhibits the reaction [bisphenol AF results in increased cell population proliferation], in MCF-7 Cells (PMID 26435001)
- ESR1 mutant form inhibits the reaction [bisphenol AF results in increased cell population proliferation], in Breast, Cell Line, Tumor (PMID 26435001)
- Fulvestrant inhibits the reaction [bisphenol AF results in increased cell population proliferation], in MCF-7 Cells (PMID 26435001)
- Fulvestrant inhibits the reaction [bisphenol AF results in increased cell population proliferation], in Breast, Cell Line, Tumor (PMID 26435001)
- 4-(6-bromo-1,3-benzodioxol-5-yl)-3a,4,5,9b-3H-cyclopenta(c)quinoline affects the reaction [bisphenol AF affects cellular calcium ion homeostasis], in MCF-7 Cells, Intracellular Space (PMID 30590302)
- bisphenol AF affects cellular calcium ion homeostasis, in MCF-7 Cells, Intracellular Space (PMID 30590302)
- bisphenol AF affects cellular calcium ion homeostasis, in Blood Platelets, Intracellular Space (PMID 33662508)
- bisphenol AF affects cellular calcium ion homeostasis, in Spermatozoa, Intracellular Space (PMID 32508751)
- bisphenol AF affects cellular calcium ion homeostasis, in Neurons, Cell Line, Tumor (PMID 34748853)
- [bisphenol AF affects cellular calcium ion homeostasis] which results in increased abundance of Calcium, in Neurons, Cell Line, Tumor (PMID 34748853)
- [bisphenol AF affects cellular calcium ion homeostasis] which results in increased import of Calcium, in Spermatozoa, Intracellular Space (PMID 32508751)
- bisphenol AF inhibits the reaction [[Progesterone affects cellular calcium ion homeostasis] which results in increased import of Calcium], in Spermatozoa, Intracellular Space (PMID 32508751)
- Fulvestrant affects the reaction [bisphenol AF affects cellular calcium ion homeostasis], in MCF-7 Cells, Intracellular Space (PMID 30590302)
- RU 1968 inhibits the reaction [[bisphenol AF affects cellular calcium ion homeostasis] which results in increased import of Calcium], in Spermatozoa, Intracellular Space (PMID 32508751)
- 2-(4-morpholinyl)-8-phenyl-4H-1-benzopyran-4-one inhibits the reaction [bisphenol AF results in increased cellular metabolic process], in MCF-7 Cells (PMID 31059536)
- 2-(4-morpholinyl)-8-phenyl-4H-1-benzopyran-4-one inhibits the reaction [bisphenol AF results in increased cellular metabolic process], in Mammary Glands, Human, Cell Line, Tumor (PMID 31059536)
- 3-methyladenine inhibits the reaction [bisphenol AF results in decreased cellular metabolic process], in Blood Platelets (PMID 33662508)
- 4-(6-bromo-1,3-benzodioxol-5-yl)-3a,4,5,9b-3H-cyclopenta(c)quinoline affects the reaction [bisphenol AF affects cellular metabolic process], in MCF-7 Cells (PMID 30590302)
- AREG protein affects the reaction [bisphenol AF results in increased cellular metabolic process], in MCF-7 Cells (PMID 31059536)
- AREG protein affects the reaction [bisphenol AF results in increased cellular metabolic process], in Mammary Glands, Human, Cell Line, Tumor (PMID 31059536)
- bisphenol AF affects cellular metabolic process, in MCF-7 Cells (PMID 30590302)
- bisphenol AF affects cellular metabolic process, in Neurons, Cell Line, Tumor (PMID 38211720)
- [bisphenol AF co-treated with cylindrospermopsin] results in decreased cellular metabolic process, in Hep G2 Cells (PMID 32244372)
- bisphenol AF results in decreased cellular metabolic process, in Embryonic Stem Cells (PMID 31812737)
- bisphenol AF results in decreased cellular metabolic process, in Neural Stem Cells (PMID 31812737)
- bisphenol AF results in decreased cellular metabolic process, in Blood Platelets (PMID 33662508)
- bisphenol AF results in decreased cellular metabolic process, in Neurons, Cell Line, Tumor (PMID 34748853)
- bisphenol AF results in decreased cellular metabolic process, in Ovary, Epithelial Cells, Cell Line, Tumor (PMID 37715983)
- bisphenol AF results in decreased cellular metabolic process, in Granulosa Cells, Cells, Cultured (PMID 37182577)
- bisphenol AF results in decreased cellular metabolic process, in Neurons, Cell Line, Tumor, Spheroids, Cellular (PMID 38211720)
- bisphenol AF results in increased cellular metabolic process, in MCF-7 Cells (PMID 31059536)
- bisphenol AF results in increased cellular metabolic process, in Mammary Glands, Human, Cell Line, Tumor (PMID 31059536)
- bisphenol AF results in increased cellular metabolic process, in Hep G2 Cells (PMID 32244372)
- Fulvestrant affects the reaction [bisphenol AF affects cellular metabolic process], in MCF-7 Cells (PMID 30590302)
- Fulvestrant inhibits the reaction [bisphenol AF results in increased cellular metabolic process], in MCF-7 Cells (PMID 31059536)
- Fulvestrant inhibits the reaction [bisphenol AF results in increased cellular metabolic process], in Mammary Glands, Human, Cell Line, Tumor (PMID 31059536)
- Gefitinib inhibits the reaction [bisphenol AF results in increased cellular metabolic process], in MCF-7 Cells (PMID 31059536)
- Gefitinib inhibits the reaction [bisphenol AF results in increased cellular metabolic process], in Mammary Glands, Human, Cell Line, Tumor (PMID 31059536)
- GPER1 protein affects the reaction [bisphenol AF affects cellular metabolic process], in MCF-7 Cells (PMID 30590302)
- GSK872 inhibits the reaction [bisphenol AF results in decreased cellular metabolic process], in Blood Platelets (PMID 33662508)
- MK 2206 affects the reaction [bisphenol AF affects cellular metabolic process], in MCF-7 Cells (PMID 30590302)
- N-(1,2,3,5,6,7-hexahydro-S-indacen-4-ylcarbamoyl)-4-(2-hydroxy-2-propanyl)-2-furansulfonamide inhibits the reaction [bisphenol AF results in decreased cellular metabolic process], in Blood Platelets (PMID 33662508)
- [necrostatin-1 co-treated with N-(1,2,3,5,6,7-hexahydro-S-indacen-4-ylcarbamoyl)-4-(2-hydroxy-2-propanyl)-2-furansulfonamide] inhibits the reaction [bisphenol AF results in decreased cellular metabolic process], in Blood Platelets (PMID 33662508)
- necrostatin-1 inhibits the reaction [bisphenol AF results in decreased cellular metabolic process], in Blood Platelets (PMID 33662508)
- U 0126 affects the reaction [bisphenol AF affects cellular metabolic process], in MCF-7 Cells (PMID 30590302)
- Wortmannin affects the reaction [bisphenol AF affects cellular metabolic process], in MCF-7 Cells (PMID 30590302)
- bisphenol AF inhibits the reaction [[INS protein co-treated with 1-Methyl-3-isobutylxanthine co-treated with Dexamethasone co-treated with Rosiglitazone] results in increased cellular respiration], in Cells, Cultured (PMID 31596606)
- bisphenol AF results in decreased cellular respiration, in Hep G2 Cells (PMID 37094511)
- [bisphenol AF results in decreased cellular respiration] which results in decreased abundance of Adenosine Triphosphate, in Hep G2 Cells, Mitochondria (PMID 37094511)
- [bisphenol AF co-treated with cylindrospermopsin] results in increased cellular response to DNA damage stimulus, in Hep G2 Cells (PMID 32244372)
- [[bisphenol AF co-treated with cylindrospermopsin] results in increased cellular response to DNA damage stimulus] which results in increased expression of H2AX protein, in Hep G2 Cells (PMID 32244372)
- bisphenol AF results in increased cellular response to DNA damage stimulus, in Hep G2 Cells (PMID 31207516, 32244372)
- [bisphenol AF results in increased cellular response to DNA damage stimulus] which results in increased expression of H2AX protein, in Hep G2 Cells (PMID 32244372)
- bisphenol AF affects cellular response to insulin stimulus, in Adipocytes (PMID 34186270)
- bisphenol AF results in increased detection of oxidative stress, in Stromal Cells (PMID 35940389)
- bisphenol AF affects dicarboxylic acid metabolic process, in Hep G2 Cells (PMID 37094511)
- [bisphenol AF affects dicarboxylic acid metabolic process] which results in decreased abundance of Meglutol, in Hep G2 Cells (PMID 37094511)
- [CYP1A1 protein results in increased susceptibility to bisphenol AF] which results in increased DNA catabolic process, endonucleolytic, in Hep G2 Cells (PMID 35395335)
- [[CYP1A1 protein results in increased susceptibility to bisphenol AF] which results in increased DNA catabolic process, endonucleolytic] which results in increased expression of H2AX protein, in Hep G2 Cells (PMID 35395335)
- bisphenol AF affects estrogen secretion, in Granulosa Cells, Cells, Cultured (PMID 37182577)
- [bisphenol AF affects estrogen secretion] which results in decreased secretion of Estradiol, in Granulosa Cells, Cells, Cultured (PMID 37182577)
- bisphenol AF affects fat cell differentiation, in Adipocytes (PMID 34186270)
- [bisphenol AF affects mitotic cell cycle process] which affects G0 to G1 transition, in Neurons, Cell Line, Tumor, Spheroids, Cellular (PMID 38211720)
- [bisphenol AF affects mitotic cell cycle process] which results in increased G0 to G1 transition, in Neurons, Cell Line, Tumor (PMID 38211720)
- [bisphenol AF affects mitotic cell cycle] which results in decreased G0 to G1 transition, in MCF-7 Cells (PMID 31059536)
- bisphenol AF affects glutamate biosynthetic process, in Hep G2 Cells (PMID 31121516)
- bisphenol AF affects glutamine biosynthetic process, in Hep G2 Cells (PMID 31121516)
- bisphenol AF affects glutathione metabolic process, in Erythrocytes (PMID 28259788)
- bisphenol AF affects glutathione metabolic process, in Hep G2 Cells (PMID 37094511)
- [bisphenol AF affects glutathione metabolic process] which results in decreased abundance of Glutathione, in Erythrocytes (PMID 28259788)
- [bisphenol AF affects glutathione metabolic process] which results in increased abundance of S-lactoylglutathione, in Hep G2 Cells (PMID 37094511)
- bisphenol AF affects glycine biosynthetic process, in Hep G2 Cells (PMID 31121516)
- [bisphenol AF affects glycine biosynthetic process] which results in increased secretion of Glycine, in Hep G2 Cells (PMID 31121516)
- bisphenol AF results in increased glycolytic process, in Hep G2 Cells (PMID 37094511)
- bisphenol AF results in increased intrinsic apoptotic signaling pathway in response to endoplasmic reticulum stress, in Stromal Cells (PMID 35940389)
- bisphenol AF results in increased lactate dehydrogenase activity, in Blood Platelets, Extracellular Space (PMID 33662508)
- [N-(1,2,3,5,6,7-hexahydro-S-indacen-4-ylcarbamoyl)-4-(2-hydroxy-2-propanyl)-2-furansulfonamide co-treated with GSK872] inhibits the reaction [bisphenol AF results in increased lactate dehydrogenase activity], in Blood Platelets, Extracellular Space (PMID 33662508)
- necrostatin-1 inhibits the reaction [bisphenol AF results in increased lactate dehydrogenase activity], in Blood Platelets, Extracellular Space (PMID 33662508)
- bisphenol AF affects lactate metabolic process, in Hep G2 Cells (PMID 37094511)
- [bisphenol AF affects lactate metabolic process] which results in decreased abundance of Lactic Acid, in Hep G2 Cells (PMID 37094511)
- bisphenol AF metabolite promotes the reaction [[1-Methyl-3-isobutylxanthine co-treated with Dexamethasone co-treated with INS protein] results in increased lipid biosynthetic process], in 3T3-L1 Cells (PMID 30408883)
- [bisphenol AF metabolite promotes the reaction [[1-Methyl-3-isobutylxanthine co-treated with Dexamethasone co-treated with INS protein] results in increased lipid biosynthetic process]] which results in increased expression of ADIPOQ mRNA, in 3T3-L1 Cells (PMID 30408883)
- [bisphenol AF metabolite promotes the reaction [[1-Methyl-3-isobutylxanthine co-treated with Dexamethasone co-treated with INS protein] results in increased lipid biosynthetic process]] which results in increased expression of FABP4 mRNA, in 3T3-L1 Cells (PMID 30408883)
- bisphenol AF promotes the reaction [[1-Methyl-3-isobutylxanthine co-treated with Dexamethasone co-treated with INS protein] results in increased lipid biosynthetic process], in 3T3-L1 Cells (PMID 30408883)
- [bisphenol AF promotes the reaction [[1-Methyl-3-isobutylxanthine co-treated with Dexamethasone co-treated with INS protein] results in increased lipid biosynthetic process]] which results in increased expression of CEBPA mRNA, in 3T3-L1 Cells (PMID 30408883)
- bisphenol AF affects lipid catabolic process, in Blood Platelets (PMID 33662508)
- [bisphenol AF affects lipid catabolic process] which results in increased abundance of Lipid Peroxides, in Blood Platelets (PMID 33662508)
- bisphenol AF results in increased lipid droplet formation, in Hep G2 Cells (PMID 32763284)
- bisphenol AF promotes the reaction [[[INS protein co-treated with 1-Methyl-3-isobutylxanthine co-treated with Dexamethasone co-treated with Rosiglitazone] affects lipid metabolic process] which results in increased abundance of Lipids], in Cells, Cultured (PMID 31596606)
- bisphenol AF results in increased lipid oxidation, in Erythrocytes (PMID 28259788)
- [bisphenol AF results in increased lipid oxidation] which results in increased abundance of Thiobarbituric Acid Reactive Substances, in Erythrocytes (PMID 28259788)
- bisphenol AF affects L-phenylalanine biosynthetic process, in Hep G2 Cells (PMID 31121516)
- bisphenol AF results in decreased lysosome organization, in Blood Platelets (PMID 33662508)
- 1-aminobenzotriazole inhibits the reaction [[CYP1A1 protein results in increased susceptibility to bisphenol AF] which results in increased micronucleus organization], in Hep G2 Cells (PMID 35395335)
- [CYP1A1 protein results in increased susceptibility to bisphenol AF] which results in increased micronucleus organization, in Hep G2 Cells (PMID 35395335)
- bisphenol AF results in increased mitochondrial permeability transition pore complex, in Blood Platelets (PMID 33662508)
- bisphenol AF affects mitotic cell cycle, in MCF-7 Cells (PMID 31059536)
- [bisphenol AF affects mitotic cell cycle] which results in increased mitotic S phase, in MCF-7 Cells (PMID 31059536)
- bisphenol AF affects mitotic cell cycle process, in Neurons, Cell Line, Tumor (PMID 38211720)
- bisphenol AF affects mitotic cell cycle process, in Neurons, Cell Line, Tumor, Spheroids, Cellular (PMID 38211720)
- [bisphenol AF affects mitotic cell cycle process] which results in decreased mitotic G2 phase, in Neurons, Cell Line, Tumor, Spheroids, Cellular (PMID 38211720)
- [bisphenol AF affects mitotic cell cycle process] which results in decreased mitotic S phase, in Neurons, Cell Line, Tumor (PMID 38211720)
- [bisphenol AF affects mitotic cell cycle process] which results in decreased mitotic S phase, in Neurons, Cell Line, Tumor, Spheroids, Cellular (PMID 38211720)
- bisphenol AF results in increased necroptotic process, in Blood Platelets (PMID 33662508)
- bisphenol AF results in increased negative regulation of cell population proliferation, in HEK293 Cells (PMID 29555536)
- bisphenol AF results in increased negative regulation of cell population proliferation, in Hep G2 Cells (PMID 32763284)
- bisphenol AF results in increased negative regulation of cell population proliferation, in Granulosa Cells, Cell Line, Tumor (PMID 34174261)
- bisphenol AF results in increased negative regulation of cell population proliferation, in Ovary, Epithelial Cells, Cell Line, Tumor (PMID 39059691)
- bisphenol AF results in increased negative regulation of cellular metabolic process, in Granulosa Cells, Cell Line, Tumor (PMID 34174261)
- bisphenol AF results in increased negative regulation of G2/M transition of mitotic cell cycle, in Stromal Cells (PMID 35940389)
- bisphenol AF results in increased negative regulation of histone deacetylase activity, in MCF-7 Cells (PMID 36534918)
- bisphenol AF results in decreased neuron projection extension, in Neural Stem Cells (PMID 31812737)
- bisphenol AF results in increased phosphatidylserine exposure on blood platelet, in Blood Platelets (PMID 33662508)
- [N-(1,2,3,5,6,7-hexahydro-S-indacen-4-ylcarbamoyl)-4-(2-hydroxy-2-propanyl)-2-furansulfonamide co-treated with necrostatin-1] inhibits the reaction [bisphenol AF results in increased phosphatidylserine exposure on blood platelet], in Blood Platelets (PMID 33662508)
- N-(1,2,3,5,6,7-hexahydro-S-indacen-4-ylcarbamoyl)-4-(2-hydroxy-2-propanyl)-2-furansulfonamide inhibits the reaction [bisphenol AF results in increased phosphatidylserine exposure on blood platelet], in Blood Platelets (PMID 33662508)
- necrostatin-1 inhibits the reaction [bisphenol AF results in increased phosphatidylserine exposure on blood platelet], in Blood Platelets (PMID 33662508)
- bisphenol AF results in increased platelet activation, in Blood Platelets (PMID 33662508)
- bisphenol AF results in increased positive regulation of apoptotic process, in Stromal Cells (PMID 35940389)
- 4-(6-bromo-1,3-benzodioxol-5-yl)-3a,4,5,9b-3H-cyclopenta(c)quinoline inhibits the reaction [bisphenol AF results in increased positive regulation of cell migration], in Mammary Glands, Human, Cell Line, Tumor (PMID 36190352)
- bisphenol AF results in increased positive regulation of cell migration, in Mammary Glands, Human, Cell Line, Tumor (PMID 36190352)
- Wortmannin inhibits the reaction [bisphenol AF results in increased positive regulation of cell migration], in Mammary Glands, Human, Cell Line, Tumor (PMID 36190352)
- bisphenol AF results in decreased positive regulation of cell population proliferation, in MCF-7 Cells (PMID 29093337)
- bisphenol AF results in increased positive regulation of cell population proliferation, in MCF-7 Cells (PMID 24349450)
- bisphenol AF results in increased positive regulation of cell population proliferation, in Cell Line, Tumor (PMID 28591870)
- bisphenol AF results in increased positive regulation of centrosome duplication, in Prostate, Cell Line, Tumor (PMID 27998958)
- [bisphenol AF co-treated with Dichloroethylenes analog co-treated with bisphenol S co-treated with Methoxychlor] results in increased positive regulation of intracellular estrogen receptor signaling pathway, in Mammary Glands, Human, Cell Line, Tumor (PMID 27473340)
- [bisphenol AF co-treated with Methoxychlor] results in increased positive regulation of intracellular estrogen receptor signaling pathway, in Mammary Glands, Human, Cell Line, Tumor (PMID 27473340)
- bisphenol AF inhibits the reaction [Estradiol results in increased positive regulation of intracellular estrogen receptor signaling pathway], in MCF-7 Cells (PMID 29093337)
- bisphenol AF results in increased positive regulation of intracellular estrogen receptor signaling pathway, in Mammary Glands, Human, Cell Line, Tumor (PMID 27473340)
- bisphenol AF results in increased positive regulation of intracellular estrogen receptor signaling pathway, in Hep G2 Cells (PMID 31388671)
- Fulvestrant inhibits the reaction [bisphenol AF results in increased positive regulation of intracellular estrogen receptor signaling pathway], in Hep G2 Cells (PMID 31388671)
- bisphenol AF results in increased positive regulation of mitochondrial membrane permeability involved in apoptotic process, in Stromal Cells (PMID 35940389)
- bisphenol AF results in increased positive regulation of necrotic cell death, in Ovary, Epithelial Cells, Cell Line, Tumor (PMID 39059691)
- bisphenol AF results in increased positive regulation of reactive oxygen species biosynthetic process, in Erythrocytes (PMID 28259788)
- bisphenol AF results in increased positive regulation of reactive oxygen species biosynthetic process, in Granulosa Cells, Cell Line, Tumor (PMID 34174261)
- bisphenol AF results in increased positive regulation of reactive oxygen species biosynthetic process, in Ovary, Epithelial Cells, Cell Line, Tumor (PMID 39059691)
- bisphenol AF results in decreased positive regulation of superoxide dismutase activity, in Erythrocytes (PMID 28259788)
- bisphenol AF affects progesterone secretion, in Granulosa Cells, Cells, Cultured (PMID 37182577)
- [bisphenol AF affects progesterone secretion] which results in decreased secretion of Progesterone, in Granulosa Cells, Cells, Cultured (PMID 37182577)
- bisphenol AF results in increased protein oxidation, in Erythrocytes (PMID 29079494)
- bisphenol AF affects pyruvate biosynthetic process, in Hep G2 Cells (PMID 31121516)
- [bisphenol AF affects pyruvate biosynthetic process] which results in increased secretion of Pyruvic Acid, in Hep G2 Cells (PMID 31121516)
- 4-(6-bromo-1,3-benzodioxol-5-yl)-3a,4,5,9b-3H-cyclopenta(c)quinoline inhibits the reaction [bisphenol AF results in increased reactive oxygen species biosynthetic process], in MCF-7 Cells, Intracellular Space (PMID 30590302)
- bisphenol AF results in increased reactive oxygen species biosynthetic process, in MCF-7 Cells, Intracellular Space (PMID 30590302)
- Fulvestrant inhibits the reaction [bisphenol AF results in increased reactive oxygen species biosynthetic process], in MCF-7 Cells, Intracellular Space (PMID 30590302)
- MK 2206 inhibits the reaction [bisphenol AF results in increased reactive oxygen species biosynthetic process], in MCF-7 Cells, Intracellular Space (PMID 30590302)
- U 0126 inhibits the reaction [bisphenol AF results in increased reactive oxygen species biosynthetic process], in MCF-7 Cells, Intracellular Space (PMID 30590302)
- Wortmannin inhibits the reaction [bisphenol AF results in increased reactive oxygen species biosynthetic process], in MCF-7 Cells, Intracellular Space (PMID 30590302)
- bisphenol AF affects reactive oxygen species metabolic process, in Blood Platelets (PMID 33662508)
- bisphenol AF affects reactive oxygen species metabolic process, in Neurons, Cell Line, Tumor (PMID 34748853, 38211720)
- bisphenol AF affects reactive oxygen species metabolic process, in Neurons, Cell Line, Tumor, Spheroids, Cellular (PMID 38211720)
- [bisphenol AF affects reactive oxygen species metabolic process] which affects the abundance of Reactive Oxygen Species, in Neurons, Cell Line, Tumor (PMID 38211720)
- [bisphenol AF affects reactive oxygen species metabolic process] which results in decreased abundance of Reactive Oxygen Species, in Neurons, Cell Line, Tumor, Spheroids, Cellular (PMID 38211720)
- [bisphenol AF affects reactive oxygen species metabolic process] which results in increased abundance of Reactive Oxygen Species, in Blood Platelets (PMID 33662508)
- [bisphenol AF affects reactive oxygen species metabolic process] which results in increased abundance of Reactive Oxygen Species, in Neurons, Cell Line, Tumor (PMID 34748853)
- [diphenyleneiodonium co-treated with MitoTEMPO] inhibits the reaction [[bisphenol AF affects reactive oxygen species metabolic process] which results in increased abundance of Reactive Oxygen Species], in Blood Platelets (PMID 33662508)
- diphenyleneiodonium inhibits the reaction [[bisphenol AF affects reactive oxygen species metabolic process] which results in increased abundance of Reactive Oxygen Species], in Blood Platelets (PMID 33662508)
- MitoTEMPO inhibits the reaction [[bisphenol AF affects reactive oxygen species metabolic process] which results in increased abundance of Reactive Oxygen Species], in Blood Platelets (PMID 33662508)
- bisphenol AF affects regulation of mitochondrial membrane potential, in Hep G2 Cells, Mitochondria (PMID 37094511)
- [bisphenol AF results in increased sperm motility] which results in increased sperm entry, in Spermatozoa (PMID 32508751)
- bisphenol AF results in increased sperm motility, in Spermatozoa (PMID 32508751)
- bisphenol AF affects superoxide anion generation, in Blood Platelets (PMID 33662508)
- [bisphenol AF affects superoxide anion generation] which results in increased abundance of Superoxides, in Blood Platelets (PMID 33662508)
- bisphenol AF results in decreased superoxide dismutase activity, in Ovary, Epithelial Cells, Cell Line, Tumor (PMID 39059691)
- [CYP1A1 protein results in increased susceptibility to bisphenol AF] which results in increased superoxide dismutase activity, in Hep G2 Cells (PMID 35395335)
- bisphenol AF affects valine biosynthetic process, in Hep G2 Cells (PMID 31121516)
- bisphenol AF affects vitamin B6 metabolic process, in Hep G2 Cells (PMID 37094511)
- [bisphenol AF affects vitamin B6 metabolic process] which results in decreased abundance of Pyridoxal, in Hep G2 Cells (PMID 37094511)
- [bisphenol AF affects vitamin B6 metabolic process] which results in decreased abundance of Pyridoxine, in Hep G2 Cells (PMID 37094511)
- 4-(6-bromo-1,3-benzodioxol-5-yl)-3a,4,5,9b-3H-cyclopenta(c)quinoline inhibits the reaction [bisphenol AF results in increased wound healing, spreading of cells], in Breast, Cell Line, Tumor (PMID 28858478)
- bisphenol AF results in increased wound healing, spreading of cells, in Breast, Cell Line, Tumor (PMID 28858478)
- bisphenol AF results in increased wound healing, spreading of cells, in MCF-7 Cells (PMID 31059536)
- bisphenol AF affects xanthine metabolic process, in Hep G2 Cells (PMID 37094511)
- [bisphenol AF affects xanthine metabolic process] which results in decreased abundance of xanthosine, in Hep G2 Cells (PMID 37094511)
